EC 2.1.1.95: tocopherol C-methyltransferase (BRENDA)
BRENDA pathways: vitamin E metabolism
KEGG pathways: Biosynthesis of secondary metabolites; Ubiquinone and other terpenoid-quinone biosynthesis
MetaCyc pathways: vitamin E biosynthesis (tocopherols); vitamin E biosynthesis (tocotrienols)

Camara, B.; D'Harlingue, A. Demonstration and solubilization of S-adenosylmethionine:gamma-tocopherol methyltransferase from Capsicum chromoplasts (1985), Plant Cell Rep., 4, 31-32.
Organisms: Capsicum annuum
Natural substrates and products: S-adenosyl-L-methionine + gamma-tocopherol -> S-adenosyl-L-homocysteine + alpha-tocopherol (biosynthesis of alpha-tocopherol)
Substrates and products: S-adenosyl-L-methionine + gamma-tocopherol -> S-adenosyl-L-homocysteine + alpha-tocopherol
Localisation: chromoplast; membrane
Source tissue: fruit (semi-ripe)

Camara, B.; Bardat, F.; Seye, A.; D'Harlingue, A.; Moneger, R. Terpenoid metabolism in plastids. Localization of alpha-tocopherol synthesis in Capsicum chromoplasts (1982), Plant Physiol., 70, 1562-1563.
Organisms: Capsicum annuum
Natural substrates and products: S-adenosyl-L-methionine + gamma-tocopherol -> S-adenosyl-L-homocysteine + alpha-tocopherol (biosynthesis of alpha-tocopherol)
Substrates and products: S-adenosyl-L-methionine + gamma-tocopherol -> S-adenosyl-L-homocysteine + alpha-tocopherol
Localisation: chromoplast; membrane
Source tissue: fruit

Camara, B. S-Adenosylmethionine:gamma-tocopherol methyltransferase (Capsicum chromoplasts) (1985), Methods Enzymol., 111, 544-547.
Organisms: Capsicum annuum
Natural substrates and products: S-adenosyl-L-methionine + gamma-tocopherol -> S-adenosyl-L-homocysteine + alpha-tocopherol (biosynthesis of alpha-tocopherol)
Substrates and products: S-adenosyl-L-methionine + gamma-tocopherol -> S-adenosyl-L-homocysteine + alpha-tocopherol
Inhibitors (-): Triton X-100 (no activity when used to solubilize enzyme)
KM: 0.005 mM for S-adenosyl-L-methionine
Specific activity: 0.000003 µmol/min/mg
Localisation: chromoplast; membrane
Source tissue: fruit (semi-ripe)

D'Harlingue, A.; Camara, B. Plastid enzymes of terpenoid biosynthesis. Purification and characterization of gamma-tocopherol methyltransferase from Capsicum chromoplasts (1985), J. Biol. Chem., 260, 15200-15203.
Organisms: Capsicum annuum
Natural substrates and products: S-adenosyl-L-methionine + gamma-tocopherol -> S-adenosyl-L-homocysteine + alpha-tocopherol (biosynthesis of alpha-tocopherol)
Substrates and products: S-adenosyl-L-methionine + gamma-tocopherol -> S-adenosyl-L-homocysteine + alpha-tocopherol; S-adenosyl-L-methionine + N-(4-azido-2-nitrophenyl)-beta-alanyl-gamma-tocopherol -> ?
Inhibitors (-): N-(4-azido-2-nitrophenyl)-beta-alanyl-gamma-tocopherol (in presence of ultraviolet light)
KM: 0.0025 mM for S-adenosyl-L-methionine; 0.014 mM for gamma-tocopherol
Localisation: chromoplast; membrane
Source tissue: fruit
Molecular weight: 33000 Da (SDS-PAGE); 430000 Da (gel filtration)
pH optimum: 8.2
pH range: 5.5-10
Stability: stable in presence of 0.5-1% Tween 80

Shigeoka, S.; Ishiko, H.; Nakano, Y.; Mitsunaga, T. Isolation and properties of gamma-tocopherol methyltransferase in Euglena gracilis (1992), Biochim. Biophys. Acta, 1128, 220-226.
Organisms: Euglena gracilis
Natural substrates and products: S-adenosyl-L-methionine + gamma-tocopherol -> S-adenosyl-L-homocysteine + alpha-tocopherol (biosynthesis of alpha-tocopherol)
Substrates and products: S-adenosyl-L-methionine + beta-tocopherol -> ? (70% as effective as gamma-tocopherol); S-adenosyl-L-methionine + delta-tocopherol -> S-adenosyl-L-homocysteine + beta-tocopherol (35% as effective as gamma-tocopherol); S-adenosyl-L-methionine + gamma-tocopherol -> S-adenosyl-L-homocysteine + alpha-tocopherol
Metals and ions: no effect with Mg2+, Ca2+, K+ and Na+
Activators (+): dithiothreitol (slight stimulation)
Inhibitors (-): Cu2+; Fe2+
KM: 0.05 mM for S-adenosyl-L-methionine
Specific activity: 0.004 µmol/min/mg (purified enzyme)
Localisation: chloroplast; membrane (loosely bound to outer chloroplast membrane)
Molecular weight: 150000 Da (gel filtration)
pH optimum: 7.5
Temperature optimum: 35 °C
pH stability: 7-8
Stability: very labile in absence of MnCl2, complete inactivation within 36 h at 4°C, 50% loss of activity after 7 h at 4°C, stabilized by addition of 1 mM MnCl2, only 15% loss of activity after 90 h at 4°C
Purification: partial

Ishiko, H.; Shigeoka, S.; Nakano, Y.; Mitsunaga, T. Some properties of gamma-tocopherol methyltransferase solubilized from spinach chloroplasts (1992), Phytochemistry, 31, 1499-1500.
Organisms: Spinacia oleracea
Natural substrates and products: S-adenosyl-L-methionine + gamma-tocopherol -> S-adenosyl-L-homocysteine + alpha-tocopherol (biosynthesis of alpha-tocopherol)
Substrates and products: S-adenosyl-L-methionine + beta-tocopherol -> ? (28% as effective as gamma-tocopherol); S-adenosyl-L-methionine + delta-tocopherol -> S-adenosyl-L-homocysteine + beta-tocopherol (16% as effective as gamma-tocopherol); S-adenosyl-L-methionine + gamma-tocopherol -> S-adenosyl-L-homocysteine + alpha-tocopherol
KM: 0.009 mM for S-adenosyl-L-methionine
Specific activity: 0.00007 µmol/min/mg
Localisation: chloroplast; membrane
Source tissue: leaf
pH optimum: 7.5
Temperature optimum: 35 °C
Thermal stability: 90 °C (complete inactivation within 5 min)
Stability: complete inactivation within 72 h at 4°C, half time for inactivation is 30 h

Koch, M.; Arango, Y.; Mock, H.P.; Heise, K.P. Factors influencing a-tocopherol synthesis in pepper fruits (2002), J. Plant Physiol., 159, 1015-1019.
Organisms: Capsicum annuum
Natural substrates and products: S-adenosyl-L-methionine + gamma-tocopherol -> S-adenosyl-L-homocysteine + alpha-tocopherol (biosynthesis of alpha-tocopherol)
Substrates and products: beta-tocopherol not accepted as substrate; S-adenosyl-L-methionine + delta-tocopherol -> S-adenosyl-L-homocysteine + beta-tocopherol; S-adenosyl-L-methionine + gamma-tocopherol -> S-adenosyl-L-homocysteine + alpha-tocopherol
KM: 0.004 mM for S-adenosyl-L-methionine; 0.004 mM for delta-tocopherol; 0.005 mM for gamma-tocopherol
Localisation: chromoplast
Source tissue: fruit (higher activity in red then in yellow fruits)

Koch, M.; Lemke, R.; Heise, K.P.; Mock, H.P. Characterization of gamma-tocopherol methyltransferases from Capsicum annuum L. and Arabidopsis thaliana (2003), Eur. J. Biochem., 270, 84-92.
Organisms: Arabidopsis thaliana, Capsicum annuum
Natural substrates and products: S-adenosyl-L-methionine + gamma-tocopherol -> S-adenosyl-L-homocysteine + alpha-tocopherol (biosynthesis of alpha-tocopherol) [Arabidopsis thaliana, Capsicum annuum]
Substrates and products: beta-tocopherol not accepted as substrate [Arabidopsis thaliana, Capsicum annuum]; S-adenosyl-L-methionine + delta-tocopherol -> S-adenosyl-L-homocysteine + beta-tocopherol [Arabidopsis thaliana, Capsicum annuum]; S-adenosyl-L-methionine + gamma-tocopherol -> S-adenosyl-L-homocysteine + alpha-tocopherol [Capsicum annuum]; S-adenosyl-L-methionine + gamma-tocopherol -> S-adenosyl-L-homocysteine + alpha-tocopherol (iso-ordered bi-bi type reaction) [Arabidopsis thaliana]
Inhibitors (-): alpha-tocopherol (noncompetitive) [Arabidopsis thaliana]; S-adenosyl-L-homocysteine (noncompetitive) [Arabidopsis thaliana]
KM: 0.002 mM for S-adenosyl-L-methionine [Capsicum annuum]; 0.003 mM for gamma-tocopherol [Capsicum annuum]; 0.003 mM for delta-tocopherol [Arabidopsis thaliana, Capsicum annuum]; 0.005 mM for S-adenosyl-L-methionine [Arabidopsis thaliana]; 0.005 mM for gamma-tocopherol [Arabidopsis thaliana]
Localisation: membrane [Capsicum annuum]
Source tissue: fruit [Capsicum annuum]
Molecular weight: 36000 Da (SDS-PAGE) [Capsicum annuum]; 600000 Da (gel filtration) [Capsicum annuum]
pH optimum: 7.5 [Capsicum annuum]; 8.5 [Arabidopsis thaliana]
pH range: 5.5-10 [Arabidopsis thaliana, Capsicum annuum]
Temperature optimum: 34 °C [Arabidopsis thaliana, Capsicum annuum]
Cloning: in Escherichia coli [Arabidopsis thaliana]
Purification: recombinant enzyme from E. coli using His-tag [Arabidopsis thaliana]

Cho, E.A.; Lee, C.A.; Kim, Y.S.; Baek, S.H.; de los Reyes, B.G.; Yun, S.J. Expression of gamma-tocopherol methyltransferase transgene improves tocopherol composition in lettuce (Latuca sativa L.) (2005), Mol. Cells, 19, 16-22.
Organisms: Arabidopsis thaliana
Protein: VTE4 (Q9ZSK1) (overexpression in Latuca sativa)
Application: biotechnology (overexpression of enzyme in Latuca sativa results in higher enzyme activity and the conversion of the gamma-tocopherol pool to alpha-tocopherol in transgenic lettuce)

Ouyang, Q.; Fan, C.; Sun, H.; Zhang, Y.; Bai, S.; Cai, W. Cloning and analysis of a gamma-tocopherol methyltransferase gene from Brassica oleracea and the function of its recombinant protein (2003), Prog. Nat. Sci., 13, 511-516.
Organisms: Brassica oleracea
Protein: TMT (Q8GZS9)
Substrates and products: S-adenosyl-L-methionine + gamma-tocopherol -> S-adenosyl-L-homocysteine + alpha-tocopherol
Source tissue: flower (and leaf, predominant expression); leaf (and flower, predominant expression)
Subunits: x * 38100, calculated, x * 39000, SDS-PAGE of His-tagged protein lacking majority of plastidial signal sequence
Molecular weight: 38100 Da (x * 38100, calculated, x * 39000, SDS-PAGE of His-tagged protein lacking majority of plastidial signal sequence); 39000 Da (x * 38100, calculated, x * 39000, SDS-PAGE of His-tagged protein lacking majority of plastidial signal sequence)

Tavva, V.S.; Kim, Y.H.; Kagan, I.A.; Dinkins, R.D.; Kim, K.H.; Collins, G.B. Increased alpha-tocopherol content in soybean seed overexpressing the Perilla frutescens gamma-tocopherol methyltransferase gene (2007), Plant Cell Rep., 26, 61-70.
Organisms: Perilla frutescens
Protein: TMT (Q8VWX2) (TMT (Q8VWX2): cv.Okdong; TMT (Q8VWX2): cv. Okdong, gene PfTMT)
Natural substrates and products: S-adenosyl-L-methionine + delta-tocopherol -> S-adenosyl-L-homocysteine + beta-tocopherol; S-adenosyl-L-methionine + gamma-tocopherol -> S-adenosyl-L-homocysteine + alpha-tocopherol; S-adenosyl-L-methionine + gamma-tocopherol -> S-adenosyl-L-homocysteine + alpha-tocopherol (biosynthesis of alpha-tocopherol)
Cofactors: S-adenosyl-L-methionine
Variants: overexpression of the enzyme leads to increased alpha-tocopherol content in transgenic Glycine max plant seeds, 10.4fold increased alpha-tocopherol content and 14.9fold increased beta-tocopherol content in T2 seeds, tocopherol contents in the seeds from T0 and T1 transgenic soybean plants, overview
Cloning: expressed in soybean using a seed specific promoter, transgenic seeds contain a drastically enhanced amount of alpha-tocopherol compared with native seeds; gene PfTMT, overexpression in transgenic Glycine max plant seeds cloned in the pCAMBIA1304 binary vector under a seed-specific promoter, vicilin and the poly A sequence from the Agrobacterium tumefaciens octopine synthase gene
Application: nutrition (increase in the alpha-tocopherol content in the soybean seed, due to transgenically modulated enzyme activity, could have a potential to significantly increase the dietary intake of vitamin E)
Names used: gamma-TMT; gamma-tocopherol methyltransferase

Hass, C.G.; Tang, S.; Leonard, S.; Traber, M.G.; Miller, J.F.; Knapp, S.J. Three non-allelic epistatically interacting methyltransferase mutations produce novel tocopherol (vitamin E) profiles in sunflower (2006), Theor. Appl. Genet., 113, 767-782.
Organisms: Helianthus annuus
Protein: two gamma-TMT paralogs (gamma-TMT-1 and gamma-TMT-2) isolated, different enzyme mutants identified which are completely or partially inactive
Natural substrates and products: S-adenosyl-L-methionine + gamma-tocopherol -> S-adenosyl-L-homocysteine + alpha-tocopherol (biosynthesis of alpha-tocopherol)
Source tissue: leaf; seed
Names used: gamma-TMT; gamma-tocopherol methyltransferase

Dwiyanti, M.S.; Ujiie, A.; Thuy, L.T.; Yamada, T.; Kitamura, K. Genetic analysis of high alpha-tocopherol content in soybean seeds (2007), Breed. Sci., 57, 23-28.
Organisms: Glycine max
Protein: cv. Keszthelyi A.S. and cv. Ichihime, and cross breeds
Natural substrates and products: S-adenosyl-L-methionine + delta-tocopherol -> S-adenosyl-L-homocysteine + beta-tocopherol; S-adenosyl-L-methionine + gamma-tocopherol -> S-adenosyl-L-homocysteine + alpha-tocopherol (high enzyme activity and alpha-tocopherol contents in cv. Keszthelyi A.S., lower in cv. Ichihime)
Substrates and products: S-adenosyl-L-methionine + gamma-tocopherol -> S-adenosyl-L-homocysteine + alpha-tocopherol
Cofactors: S-adenosyl-L-methionine
Specific activity: quantitative analysis of enzyme activity in different cultivars of Glycine max, overview
Source tissue: seed
Cloning: cv. Keszthelyi A.S. and cv. Ichihime, crossbreeding, expression analysis, and genotyping
Names used: gamma-TMT; gamma-tocopherol methyltransferase

Abbasi, A.R.; Hajirezaei, M.; Hofius, D.; Sonnewald, U.; Voll, L.M. Specific roles of alpha- and gamma-tocopherol in abiotic stress responses of transgenic tobacco (2007), Plant Physiol., 143, 1720-1738.
Organisms: Nicotiana tabacum
Natural substrates and products: S-adenosyl-L-methionine + gamma-tocopherol -> S-adenosyl-L-homocysteine + alpha-tocopherol (the ratio of alpha- to gamma-tocopherol is tissue-dependent in tobacco)
Substrates and products: S-adenosyl-L-methionine + gamma-tocopherol -> S-adenosyl-L-homocysteine + alpha-tocopherol
Cofactors: S-adenosyl-L-methionine
Inhibitors (-): salt and oxidative stress leads to reduced alpha-tocopherol and increased gamma-tocopherol levels
Source tissue: flower; leaf; petal; root; seed; seedling; sepal; stamen; stigma
Variants: a Solanum tuberosum cDNA fragment gamma-TMT is introduced into intron-spliced hairpin RNA, RNAi, silencing construct driven by the constitutive cauliflower mosaic virus 35S promoter. RNAi knockdown of gamma-TMT results in an up to 95% reduction of alpha-tocopherol in leaves of transgenic plants, which is almost quantitatively compensated for by an increase in gamma-tocopherol. gamma-TMT-silenced plants show an improved performance when challenged with sorbitol or methyl viologen, but salt tolerance of gamma-TMT transgenic plants is strongly decreased, compared to the wild-type plants, phenotype, overview
Names used: gamma-TMT; gamma-tocopherol methyltransferase

Chen, D.; Zhang, M.; Wang, Y.; Chen, X. Expression of gamma-tocopherol methyltransferase gene from Brassica napus increased alpha-tocopherol content in soybean seed (2012), Biol. Plant., 56, 131-134.
Organisms: Brassica napus
Protein: TMT (Q1HBJ5)
Substrates and products: S-adenosyl-L-methionine + gamma-tocopherol -> S-adenosyl-L-homocysteine + alpha-tocopherol
Expression: up-regulated (expression of the enzyme is higher in the immature cotyledons than in the mature cotyledons, while no expression is detected in the leaves)
Cloning: expressed in seeds of Glycine max cultivar nf37
Application: synthesis (introducing the enzyme into soybean can be used to increase the vitamin E composition in seeds)
Names used: gamma-tocopherol methyltransferase; TMT

Tang, Y.L.; Ren, W.W.; Zhang, L.; Tang, K.X. Molecular cloning and characterization of gene coding for gamma-tocopherol methyltransferase from lettuce (Lactuca sativa) (2011), Genet. Mol. Res., 10, 3204-3212.
Organisms: Lactuca sativa
Expression: up-regulated (the expression of the enzyme is strengthened by light and drought stresses)
Subunits: x * 33060, calculated from amino acid sequence
Molecular weight: 33060 Da (x * 33060, calculated from amino acid sequence)
pI: 5.9 (calculated from amino acid sequence)
Names used: gamma-TMT; gamma-tocopherol methyltransferase

Galvez-Valdivieso, G.; Cardenosa, R.; Vera, J.M.; Pineda, M.; Aguilar, M. gamma-Tocopherol methyltransferase from the green alga Chlamydomonas reinhardtii: functional characterization and expression analysis (2011), Physiol. Plant., 143, 316-328.
Organisms: Chlamydomonas reinhardtii, Chlamydomonas reinhardtii 6145c
Protein: tmt1 (Q5CB51) [Chlamydomonas reinhardtii, Chlamydomonas reinhardtii 6145c]
Substrates and products: S-adenosyl-L-methionine + delta-tocopherol -> S-adenosyl-L-homocysteine + beta-tocopherol (the enzyme has a similar affinity for gamma- and delta-tocopherol) [Chlamydomonas reinhardtii, Chlamydomonas reinhardtii 6145c]; S-adenosyl-L-methionine + gamma-tocopherol -> S-adenosyl-L-homocysteine + alpha-tocopherol (the enzyme has a similar affinity for gamma- and delta-tocopherol) [Chlamydomonas reinhardtii, Chlamydomonas reinhardtii 6145c]
Activators (+): dithiothreitol [Chlamydomonas reinhardtii]
KM: 0.0018 mM for gamma-tocopherol (in 50 mM HEPES (pH 7.5), 5 mM dithiothreitol, temperature not specified in the publication) [Chlamydomonas reinhardtii]; 0.0028 mM for delta-tocopherol (in 50 mM HEPES (pH 7.5), 5 mM dithiothreitol, temperature not specified in the publication) [Chlamydomonas reinhardtii]; 0.0087 mM for S-adenosyl-L-methionine (in 50 mM HEPES (pH 7.5), 5 mM dithiothreitol, temperature not specified in the publication) [Chlamydomonas reinhardtii]
Expression: down-regulated (enzyme expression is downregulated (to 40%) by low temperature (10°C)) [Chlamydomonas reinhardtii]; up-regulated (enzyme expression is strongly (about 80%) upregulated by high light) [Chlamydomonas reinhardtii]
Subunits: monomer (1 * 37000, SDS-PAGE) [Chlamydomonas reinhardtii]; monomer (1 * 33971, calculated from amino acid sequence) [Chlamydomonas reinhardtii]
Molecular weight: 33971 Da (1 * 33971, calculated from amino acid sequence) [Chlamydomonas reinhardtii]; 37000 Da (gel filtration) [Chlamydomonas reinhardtii]
pH optimum: 7.5 [Chlamydomonas reinhardtii]
pH range: 6-9 (about 60% activity at pH 6.0, about 50% activity at pH 9.0) [Chlamydomonas reinhardtii]
Temperature optimum: 40 °C (around 40°C) [Chlamydomonas reinhardtii]
Temperature range: 30-50 °C (about 60% activity at 30°C, about 55% activity at 50°C) [Chlamydomonas reinhardtii]
pH stability: 6-10 (the enzyme is stable above pH 6.0 (more than 90% activity), even at alkaline pH 10.0) [Chlamydomonas reinhardtii]
Thermal stability: 4-45 °C (the enzyme is stable at 4°C, shows about 80% activity after 10 min at 30-35°C, about 60% activity after 10 min at 40°C, and is completely inactivated after 10 min at 45°C) [Chlamydomonas reinhardtii]
Cloning: expressed in Escherichia coli BL21(DE3) cells [Chlamydomonas reinhardtii]
Purification: glutathione-agarose column chromatography [Chlamydomonas reinhardtii]
Names used: gamma-TMT [Chlamydomonas reinhardtii]; gamma-tocopherol methyltransferase [Chlamydomonas reinhardtii]

Ghimire, B.; Seong, E.; Goh, E.; Kang, E.; Ahn, J.; Yu, C.; Chung, I. Improving antioxidant activity in transgenic Codonopsis lanceolata plants via overexpression of the gamma-tocopherol methyltransferase (gamma-tmt) gene (2011), Plant Growth Regul., 63, 1-6.
Organisms: Arabidopsis thaliana
Substrates and products: S-adenosyl-L-methionine + gamma-tocopherol -> S-adenosyl-L-homocysteine + alpha-tocopherol
Function: physiological function (total phenolic compounds increase in transgenic plants overexpressing the enzyme mainly because of the increase in 12 major phenolic compounds, namely, benzoic acid, chlorogenic acid, protocatechuic acid, chlorogenic acid, t-cinnamic acid, vanillic acid, veratric acid, salicylic acid, homogentisic acid, gallic acid, ferulic acid, myricetin, quercetin, rutin, and kaempferol. Overexpression of the enzyme disrupts the metabolism of phenolic compounds and subsequently produces biochemical changes in the overexpressing transgenic plants)
Cloning: expressed in Codonopsis lanceolata
Names used: gamma-TMT; gamma-tocopherol methyltransferase

Zhang, G.Y.; Liu, R.R.; Xu, G.; Zhang, P.; Li, Y.; Tang, K.X.; Liang, G.H.; Liu, Q.Q. Increased alpha-tocotrienol content in seeds of transgenic rice overexpressing Arabidopsis gamma-tocopherol methyltransferase (2013), Transgenic Res., 22, 89-99.
Organisms: Arabidopsis thaliana
Protein: VTE4 (Q9ZSK1)
Substrates and products: S-adenosyl-L-methionine + gamma-tocopherol -> S-adenosyl-L-homocysteine + alpha-tocopherol
Function: metabolism (the enzyme catalyzes the final step in vitamin E biosynthesis. Enzyme overexpression has no effect on the absolute total content of either tocopherols or tocotrienols)
Cloning: expressed in endosperm of Oryza sativa ssp. japonica cultivar Wuyujing 3
Names used: gamma-TMT; gamma-tocopherol methyltransferase

Arun, M.; Subramanyam, K.; Theboral, J.; Sivanandhan, G.; Rajesh, M.; Kapil Dev, G.; Jaganath, B.; Manickavasagam, M.; Girija, S.; Ganapathi, A. Transfer and targeted overexpression of gamma-tocopherol methyltransferase (gamma-TMT) gene using seed-specific promoter improves tocopherol composition in Indian soybean cultivars (2014), Appl. Biochem. Biotechnol., 172, 1763-1776.
Organisms: Perilla frutescens
Natural substrates and products: S-adenosyl-L-methionine + gamma-tocopherol -> S-adenosyl-L-homocysteine + alpha-tocopherol
Cloning: expressed in Glycine max cultivars Pusa 16, PK 416, Gujarat soybean 1, and VL soya 1
Names used: gamma-TMT; gamma-tocopherol methyltransferase

Jin, S.; Daniell, H. Expression of gamma-tocopherol methyltransferase in chloroplasts results in massive proliferation of the inner envelope membrane and decreases susceptibility to salt and metal-induced oxidative stresses by reducing reactive oxygen species (2014), Plant Biotechnol. J., 12, 1274-1285.
Organisms: Arabidopsis thaliana
Natural substrates and products: S-adenosyl-L-methionine + gamma-tocopherol -> S-adenosyl-L-homocysteine + alpha-tocopherol
Function: physiological function (expression of gamma-tocopherol methyltransferase in chloroplasts results in massive proliferation of the inner envelope membrane and decreases susceptibility to salt and metal-induced oxidative stresses by reducing reactive oxygen species)
Subunits: x * 37000, SDS-PAGE
Molecular weight: 37000 Da (x * 37000, SDS-PAGE)
Cloning: expressed in Nicotiana tabacum chloroplasts
Names used: gamma-TMT; gamma-tocopherol methyltransferase

Ghimire, B.K.; Seong, E.S.; Lee, C.O.; Lee, J.G.; Yu, C.Y.; Kim, S.H.; Chung, I.M. Improved antioxidant activity in transgenic Perilla frutescens plants via overexpression of the gamma-tocopherol methyltransferase (gamma-tmt) gene (2015), Protoplasma, 252, 1285-1290.
Organisms: Arabidopsis thaliana
Natural substrates and products: S-adenosyl-L-methionine + gamma-tocopherol -> S-adenosyl-L-homocysteine + alpha-tocopherol
Cloning: expressed in Perilla frutescens
Names used: gamma-TMT; gamma-tocopherol methyltransferase

Ghimire, B.K.; Son, N.Y.; Kim, S.H.; Yu, C.Y.; Chung, I.M. Evaluating water deficit and glyphosate treatment on the accumulation of phenolic compounds and photosynthesis rate in transgenic Codonopsis lanceolata (Siebold & Zucc.) Trautv. over-expressing gamma-tocopherol methyltransferase (gamma-tmt) gene (2017), 3 Biotech, 7, 167 .
Organisms: Arabidopsis thaliana
Natural substrates and products: S-adenosyl-L-methionine + gamma-tocopherol -> S-adenosyl-L-homocysteine + alpha-tocopherol
Cloning: expressed in Codonopsis lanceolata seedlings
Names used: gamma-TMT; gamma-tocopherol methyltransferase

Park, C.; Dwiyanti, M.S.; Nagano, A.J.; Liu, B.; Yamada, T.; Abe, J. Identification of quantitative trait loci for increased gamma-tocopherol biosynthesis in wild soybean using a high-density genetic map (2019), BMC Plant Biol., 19, 510 .
Organisms: Glycine max
Protein: lines TK780 and B04009
Natural substrates and products: S-adenosyl-L-methionine + delta-tocopherol -> S-adenosyl-L-homocysteine + beta-tocopherol; S-adenosyl-L-methionine + gamma-tocopherol -> S-adenosyl-L-homocysteine + alpha-tocopherol
Source tissue: cotyledon
Names used: gamma-TMT1 (isoform); gamma-TMT2 (isoform); gamma-TMT3 (isoform); gamma-tocopherol methyltransferase

Cai, L.; Xu, S.; Ma, R.; Wang, R.; Xia, B. Cloning and expression analysis on gamma-tocopherol methyltransferase gene LaTMT from lycoris aurea (2016), J. Plant Resour. Environ., 25, 1-8 .
Organisms: Lycoris aurea
Natural substrates and products: S-adenosyl-L-methionine + gamma-tocopherol -> S-adenosyl-L-homocysteine + alpha-tocopherol
Substrates and products: S-adenosyl-L-methionine + gamma-tocopherol -> S-adenosyl-L-homocysteine + alpha-tocopherol
Function: physiological function the enzyme is related to resistance of abiotic adversity stress
Localisation: chloroplast
Source tissue: bulb relatively low expression; flower bud; leaf highest expression; petal; plant ovary relatively low expression; root; stamen relatively low expression
Subunits: x * 37560, calculated from amino acid sequence
pI: calculated from amino acid sequence 8.7
Cloning: expressed in Escherichia coli
Names used: gamma-TMT; gamma-tocopherol methyltransferase; TMT

Khalatbari, A.; Jaafar, H.; Khalatbari, A.; Mahmood, M.; Othman, R. Wild type and vte4 mutant Arabidopsis thaliana responses to different water frequencies Genetic engineering towards stress tolerance (2015), J. Soil Sci. Plant Nutr., 15, 991-1006 .
Organisms: Arabidopsis thaliana
Natural substrates and products: S-adenosyl-L-methionine + gamma-tocopherol -> S-adenosyl-L-homocysteine + alpha-tocopherol
Function: malfunction (the absence of enzyme activity leads to more vulnerability towards different water treatments (frequency) in comparison with wild type)
Names used: gamma-TMT; gamma-tocopherol methyltransferase

Konda, A.; Nazarenus, T.; Nguyen, H.; Yang, J.; Gelli, M.; Swenson, S.; Shipp, J.; Schmidt, M.; Cahoon, R.; Ciftci, O.; Zhang, C.; Clemente, T.; Cahoon, E. Metabolic engineering of soybean seeds for enhanced vitamin E tocochromanol content and effects on oil antioxidant properties in polyunsaturated fatty acid-rich germplasm (2020), Metab. Eng., 57, 63-73 .
Organisms: Glycine max
Natural substrates and products: S-adenosyl-L-methionine + gamma-tocopherol -> S-adenosyl-L-homocysteine + alpha-tocopherol; S-adenosyl-L-methionine + gamma-tocotrienol -> S-adenosyl-L-homocysteine + alpha-tocotrienol
Cloning: coexpressed with barley homogentisate geranylgeranyl transferase in somatic embryos of soybean (Glycine max cultivar Jack)
Names used: gamma-TMT; gamma-tocopherol methyltransferase; gamma-tocopherol/tocotrienol methyltransferase

Wang, X.Q.; Yoon, M.Y.; He, Q.; Kim, T.S.; Tong, W.; Choi, B.W.; Lee, Y.S.; Park, Y.J. Natural variations in OsgammaTMT contribute to diversity of the alpha-tocopherol content in rice (2015), Mol. Genet. Genomics, 290, 2121-2135 .
Organisms: Oryza sativa Indica Group, Oryza sativa Japonica Group
Natural substrates and products: S-adenosyl-L-methionine + gamma-tocopherol -> S-adenosyl-L-homocysteine + alpha-tocopherol [Oryza sativa Japonica Group, Oryza sativa Indica Group]
Function: metabolism (final enzyme involved in tocopherol and tocotrienol biosynthesis. The enzyme is the major genetic factor for alpha-tocopherol content differences between japonica and indica rice subspecies) [Oryza sativa Japonica Group, Oryza sativa Indica Group]
Source tissue: seed [Oryza sativa Japonica Group, Oryza sativa Indica Group]
Names used: gamma-tocopherol methyltransferase [Oryza sativa Japonica Group, Oryza sativa Indica Group]; gammaTMT [Oryza sativa Japonica Group, Oryza sativa Indica Group]

Levac, D.; Cazares, P.; Yu, F.; De Luca, V. A picrinine N-methyltransferase belongs to a new family of gamma-tocopherol-like methyltransferases found in medicinal plants that make biologically active monoterpenoid indole alkaloids (2016), Plant Physiol., 170, 1935-1944 .
Organisms: Rauvolfia serpentina, Vinca minor
Substrates and products: S-adenosyl-L-methionine + picrinine -> S-adenosyl-L-homocysteine + N-methylpicrinine [Rauvolfia serpentina, Vinca minor]
KM: 0.0093 mM for S-adenosyl-L-methionine (at pH 7.7 and 37°C) [Rauvolfia serpentina]; 0.0158 mM for S-adenosyl-L-methionine (at pH 7.7 and 37°C) [Vinca minor]; 0.0201 mM for picrinine (at pH 7.7 and 37°C) [Vinca minor]; 0.021 mM for picrinine (at pH 7.7 and 37°C) [Rauvolfia serpentina]
Source tissue: leaf (highest activity in younger leaves) [Rauvolfia serpentina, Vinca minor]; root [Rauvolfia serpentina, Vinca minor]
Subunits: x * 32000, calculated from amino acid sequence [Rauvolfia serpentina]; x * 35000, calculated from amino acid sequence [Vinca minor]
pH optimum: 7 [Vinca minor]; 7.5 [Rauvolfia serpentina]
Temperature optimum: 22 °C [Rauvolfia serpentina, Vinca minor]
pI: 5.4 (calculated from amino acid sequence) [Vinca minor]; 6.9 (calculated from amino acid sequence) [Rauvolfia serpentina]
Names used: gamma-TLMT [Rauvolfia serpentina, Vinca minor]; gamma-tocopherol-like N-methyltransferase [Rauvolfia serpentina, Vinca minor]; PiNMT [Rauvolfia serpentina, Vinca minor]

Jiang, J.; Jia, H.; Feng, G.; Wang, Z.; Li, J.; Gao, H.; Wang, X. Overexpression of Medicago sativa TMT elevates the alpha-tocopherol content in Arabidopsis seeds, alfalfa leaves, and delays dark-induced leaf senescence (2016), Plant Sci., 249, 93-104 .
Organisms: Medicago sativa
Protein: alfalfa
Natural substrates and products: S-adenosyl-L-methionine + gamma-tocopherol -> S-adenosyl-L-homocysteine + alpha-tocopherol; S-adenosyl-L-methionine + gamma-tocotrienol -> S-adenosyl-L-homocysteine + alpha-tocotrienol
Function: physiological function (leaf senescence is inhibited in enzyme overexpression alfalfa under dark. Enzyme overexpression increases alpha-tocopherol and alpha-tocotrienol content in leaves of alfalfa)
Cloning: expressed in Arabidopsis thaliana
Names used: gamma-TMT; gamma-tocopherol methyltransferase

Tewari, K.; Dahuja, A.; Sachdev, A.; Kumar, V.; Ali, K.; Kumar, A.; Kumari, S. Molecular cloning, heterologous expression and functional characterization of gamma tocopherol methyl transferase (gamma-TMT) from Glycine max (2017), Protein Expr. Purif., 140, 81-89 .
Organisms: Glycine max
Natural substrates and products: S-adenosyl-L-methionine + gamma-tocopherol -> S-adenosyl-L-homocysteine + alpha-tocopherol
Source tissue: seed
Subunits: x * 33300, native enzyme, calculated from amino acid sequence; x * 37900, His6-tagged recombinant enzyme, SDS-PAGE
pI: 6.4 (native enzyme, calculated from amino acid sequence)
Cloning: expressed in Escherichia coli BL21(DE3) cells
Purification: Ni-NTA column chromatography
Names used: gamma tocopherol methyl transferase; gamma-TMT

Zhang, L.; Luo, Y.; Liu, B.; Zhang, L.; Zhang, W.; Chen, R.; Wang, L. Overexpression of the maize gamma-tocopherol methyltransferase gene (ZmTMT) increases alpha-tocopherol content in transgenic Arabidopsis and maize seeds (2020), Transgenic Res., 29, 95-104 .
Organisms: Zea mays
Natural substrates and products: S-adenosyl-L-methionine + gamma-tocopherol -> S-adenosyl-L-homocysteine + alpha-tocopherol
Function: physiological function (enzyme overexpression increases the alpha-tocopherol content 4-5fold in transgenic Arabidopsis and around 6.5fold in transgenic maize kernels, and increases the alpha-/gamma-tocopherol ratio to approximately 15 and 17, respectively)
Cloning: expressed in Escherichia coli and Arabidopsis thaliana
Names used: gamma-TMT; gamma-tocopherol methyltransferase; VTE4